IL23 inhibitors in inflammatory bowel disease
Homo sapiens pathway, WikiPathways WP5516
Classified as: T-helper 17 cell; group 3 innate lymphoid cell, human; inflammatory bowel disease; drug pathway; intestinal epithelial cell; Crohn's disease; macrophage; dendritic cell; interleukin-23 signaling pathway; neutrophil; ulcerative colitis; gamma-delta T cell

IL23 inhibitor drugs decrease an intestinal immune response that contributes to inflammatory bowel disease (IBD), like Crohn's disease and ulcerative colitis.  IL23 inhibitors like risankizumab (Skyrizi), guselkumab (Tremfya), mirikizumab (Omvoh), and brazikumab (MEDI2070) bind to IL23p19 (a.k.a. p19), the protein product of gene IL23A.  That in turn blocks IL23A protein from binding to its receptor in immune cells, preventing the production of downstream inflammatory interleukins, cytokines, and other factors that manifest as IBD.

IL-23 plays a crucial role in immune responses, especially in the intestinal mucosa. It has a novel p19 protein subunit, which interacts with the p40 subunit. This interaction activates the STAT4-JAK2 pathway. Major cells producing IL-23 include macrophages, neutrophils, and dendritic cells, particularly in response to microbial stimuli via Toll-like receptor 4 (TLR4). Intestinal epithelial cells (IECs) can also produce IL-23.

IL-23 binds to its receptor, which consists of two subunits: IL12 receptor β1 (common to both IL-12 and IL-23 receptors) and IL23Rα. The binding triggers a conformational change in the receptor, activating the JAK2 and TYK2 kinases, which then phosphorylate each other and the receptor itself. This phosphorylation allows for the binding of STAT proteins, mainly STAT3. These phosphorylated STATs dimerize and translocate to the nucleus, where they activate RORγt, a master transcription factor that drives the expression of IL-17-related genes.

This signaling pathway primarily promotes the proliferation of Th17 cells, rather than their differentiation, since naive T cells lack IL-23 receptors. The activation also induces the production of various cytokines, including IL-17A/F, IL-22, IL-6, GM-CSF, TNFα, and antimicrobial peptides (AMPs) by IECs. In addition to Th17 cells, other immune cells, such as CD8+ T cells, natural killer T cells, γδ T cells, type 3 innate lymphoid cells (ILC3), and dendritic cells, are also involved in this IL-23-driven immune response.

Inspired by figure 1, Bourgonje et al. 202505124-2/fulltext).

Steps of the pathway:
- cell leads to TLR4
- TLR4 leads to IL23:IL12B:IL23A complex
- Luminal content leads to TLR4
- cell leads to Proliferation
- Proliferation leads to Inflammatory bowel disease
- (Risankizumab, Guselkumab, Mirikizumab, Brazikumab) inhibits IL23A
- IL23A leads to IL23RA (IL23A):IL23A complex
- IL12B leads to IL12RB1:IL12B complex
- IL12RB1 leads to TYK2
- IL23RA (IL23A) leads to JAK2
- STAT3 leads to STAT3 (catalysed by TYK2, JAK2)
- 2xSTAT3 complex -> RORC [nucleus] (transcription/translation)
- RORC [nucleus] -> Antimicrobial peptides (transcription/translation)
- RORC [nucleus] -> (IL17A, IL17F, CSF2, TNF, IL22, IFNG) (transcription/translation)
- RORC [nucleus] -> (IL17A, IL17F, IL22) (transcription/translation)
- RORC [nucleus] -> (IL17A, IL17F, IL22, IFNG, CSF2) (transcription/translation)
- RORC [nucleus] -> (Antigen presentation, Maturation, Cytokines) (transcription/translation)
- RORC [nucleus] -> (Phagocytosis, Cytokines) (transcription/translation)
- Antimicrobial peptides leads to Inflammatory bowel disease
- (IL17A, IL17F, CSF2, TNF, IL22, IFNG) leads to Inflammatory bowel disease
- (IL17A, IL17F, IL22) leads to Inflammatory bowel disease
- (IL17A, IL17F, IL22, IFNG, CSF2) leads to Inflammatory bowel disease
- (Antigen presentation, Maturation, Cytokines) leads to Inflammatory bowel disease
- (Phagocytosis, Cytokines) leads to Inflammatory bowel disease

Also drawn, without a connecting line: Glycocalyx; STAT1; STAT4; STAT5A; STAT5B

Gene products (18): TLR4, IL12B, IL23A, STAT1, IL17A, IL17F, CSF2, TNF, TYK2, JAK2, RORC, IL22, IFNG, STAT3, STAT4, STAT5A, IL12RB1, STAT5B

Small molecules: Risankizumab (DrugBank DB14762), Guselkumab (DrugBank DB11834), Mirikizumab (DrugBank DB14910), Brazikumab (DrugBank DB16115)

Diagram labels: Microbes; Lumen; Intestinal epithelial cell; IEC; Lamina propria; Th17; Macrophage; Neutrophil; Dendritic cell; Gamma delta T cell; ILC3; Natural killer T cell; Nucleus; Immune cell
Notes on components:
- IL12B: "p40" originally
- CSF2: "GM-CSF" originally
- TNF: "TNFA" originally
- IL23A: "p19" originally
- RORC: "RORGT" / "RORγt" originally
- Antimicrobial peptides: "AMP" originally
References:
- Bourgonje AR et al. (2025) Targeting the Interleukin 23 Pathway in Inflammatory Bowel Disease. Gastroenterology. PMID 38945499